probable aldolase (PA3430)

Organism: Pseudomonas aeruginosa PAO1
Location: Cytoplasmic

Reactions
fructose 1,6-bisphosphate <=> glycerone phosphate + D-glyceraldehyde 3-phosphate